Regulated operon: yisY
Species: Bacillus subtilis 168
Database: DBTBS 4.1

Genes
Genes Synonyms Direction Genome position Function COG ID
yisY
+ 1169043..1169849 COG0596R

Operon evidence: upstream and downstream gene are on the opposite strand
Reference: Kuwana R, et al. (2002)

Promoters

Binding factor Regulation Location Absolute position Binding seq.(cis-element) Experimental evidence
SigG Promoter ND ND ND Kuwana R, et al. (2002): SDS-PAGE, RG

Terminator

Terminator sequence Absolute position Position from stop codon Free energy [kcal/mol] Downstream of
CATAAGAAAAAACCCGACATTGATCGGGTTTTTTATATAATTC
            >>>>>      <<<<<
1169857..1169872
8..23
-8.3
yisY
